CRIPTOP5 (Homo sapiens): relations recorded in Comparative Toxicogenomics Database

CRIPTOP5 is affected by Arsenic Trioxide [PMID 27829220].